Pathway figure: Models to explain HDAC-mediated regulation of MHC gene expression during hypertrophy
Paper: Factors controlling cardiac myosin-isoform shift during hypertrophy and heart failure. Mahesh P. Gupta. J Mol Cell Cardiol. ;43(4):388-403. PMC2701247, Figure 2

Caption: Models to explain HDAC-mediated regulation of MHC gene expression during hypertrophy. (A) Induction of βMHC gene expression by blocking the activity of class-II HDACs (HDAC 4/5). Class-II HDACs binds to SRF and MEF2 leading to repression of their gene transcription activity. Hypertrophy stimuli activate the activity of a kinase (Ca/calmodulin dependent kinase and/or HDAC kinase), which phosphorylates two serine residues conserved in class-II HDACs []. Upon phosphorylation, class-II HDACs are exported out from nucleus to cytoplasm, resulting in the de-repression of SRF and MEF2 transcription activity and induction of the βMHC expression from SRF and MEF2 binding sites [, ]. In a parallel pathway, activation of the PK-c signaling phosphorylates TEF1 leading to activation of its gene activation potential. TEF1 physically binds and functionally interacts with SRF and MEF2. It is therefore likely that a combined effect of these three regulators of gene expression controls the βMHC gene induction in response to hypertrophic stimuli. (B) Activation of αMHC gene expression by trichostatin A (TSA). The effect of TSA on αMHC induction is mediated by inhibition of the class-I HDACs and it occurs in euthyroid and not in hypothyroid animals (see text). In the absence of ligand (T3), thyroid receptor (TR) interacts with a multiprotein co-repressor (CoR) complex that contains class-I HDACs. This complex represses the gene transcription. In the presence of ligand (T3), the TR undergoes a conformational change, which results in replacement of the co-repressor complex with an activator complex (CoA) that contains HATs (p300/PCAF). Inhibition of HDACs by TSA enhances the activity of this activator complex with TR, resulting in the induction of the α-MHC gene expression. The activity of αMHC gene promoter is also controlled by change in activity of PARP1, which is activated by elevated levels of Ca2+ and increased activity of MEK/ERK1/2 signaling. PARP1 forms a repressor complex with class-I HDACs. Thus, TSA can also activate the αMHC gene expression by blocking the repressor activity of PARP1/class-I HDACs complex. In this context, another MHC gene regulator, TEF1, which physically binds to PARP1 can also modulate the PARP activity. TEF1 is phosphorylated by PK-A, and that stimulates its gene transcription activity []. Thus, we propose that the activation of PARP1 by TSA, and the activation of TEF1 by PK-A-signaling may have a co-operative effect for the activation of the αMHC gene expression (for details see text).
